EC 2.8.2.2: alcohol sulfotransferase (BRENDA) (part 3 of 6)
Function in Homo sapiens: physiological function (role of SULT2B1b in the growth and progression of cancer cells. Cholesterol sulfate accumulation correlates with SULT2B1b expression in prostate cancer cells and human prostate specimens. SULT2B1b activity modulates androgen receptor (AR) activity in prostate cancer cells, SULT2B1b is a regulator of AR activity and cell growth in prostate cancer) [Feng 2017]; malfunction (tamoxifen or raloxifene are linked to the development of cholestasis, and inhibit sulfotransferase 2A1 (SULT2A1)-catalyzed dehydroepiandrosterone (DHEA) sulfonation) [Bansal 2019]; malfunction (knockout of SULT2B1b increases tumor necrosis factor alpha (TNF) expression in prostate cancer cells and results in NF-kappaB activation in a TNF-dependent manner. More importantly, SULT2B1b knockout significantly enhances TNF-mediated apoptosis in both TNF-sensitive LNCaP cells and TNF-resistant C4-2 cells. Overexpression of SULT2B1b in LNCaP cells also decreases sensitivity to TNF-mediated cell death, suggesting that SULT2B1b modulates pathways dictating the TNF sensitivity capacity of prostate cancer cells. RNA interference (RNAi)-mediated knockdown (KD) of SULT2B1b, the cholesterol sulfotransferase, induces apoptosis in a variety of prostate cancer cell lines including C4-2 cells, a model of CRPC. NF-kappaB activation by SULT2B1b knockdown is due to the induction of TNF expression in LNCaP cells) [Vickman 2019]; metabolism (SULT2B1b expression is inversely correlated with TNF-related genes, including TNF, CD40LG, FADD, and NFKB1) [Vickman 2019]; physiological function (cholesterol sulfotransferase, SULT2B1b, modulates both androgen receptor activity and cell growth properties within prostate cancer cells. SULT2B1b regulates TNF-mediated cell signaling) [Vickman 2019]; metabolism regulation of cholesterol sulfotransferase SULT2B1b by hepatocyte nuclear factor 4alpha constitutes a negative feedback control of hepatic gluconeogenesis. The SULT2B1b gene is a transcriptional target of HNF4alpha [Bi 2018]; physiological function sulfotransferases (SULTs) catalyze the transfer of a sulfate group from 3'-phosphoadenosine 5'-phosphosulfate (PAPS) to an acceptor molecule. Sulfation plays an essential role in regulating the chemical and functional homeostasis of endogenous and exogenous molecules. The cholesterol sulfotransferase SULT2B1b preferentially catalyzes the sulfoconjugation of cholesterol to synthesize cholesterol sulfate. SULT2B1b inhibits hepatic gluconeogenesis by antagonizing the gluconeogenic activity of hepatocyte nuclear factor 4alpha (HNF4alpha). Regulation of cholesterol sulfotransferase SULT2B1b by hepatocyte nuclear factor 4alpha constitutes a negative feedback control of hepatic gluconeogenesis. SULT2B1b also plays a restrictive role in HNF4alpha-mediated fasting-responsive gluconeogenesis [Bi 2018]
Expression in Homo sapiens: down-regulated (the expression of SULT2B1 at the mRNA level is decreased in ovarian endometriosis compared to normal endometrium) [Rizner 2016a]; up-regulated (the enzyme expression is upregulated in endometrial cancer) [Rizner 2016a]; The expression of SULT2A1 is regulated at the transcriptional level by the constitutive androstane receptor and pregnane X receptor. SULT2A1 appears to be regulated also at the epigenetic level, as shown by induction of SULT2A1 expression after treatment of MCF7 cells with a histone deacetylase inhibitor. In the adrenal gland, the expression of SULT2A1 depends on two transcription factors: steroidogenic factor 1 and GATA-6 [Rizner 2016b]; up-regulated (the SULT2A1 gene is induced by E2 activation of estrogen receptor (ER)alpha via classical, direct binding to the estrogen response element, and via nonclassical, AP-1-mediated mechanisms) [Rizner 2016b]; the basal expression levels of SULT2B1b and G6Pase ae decreased in human primary epatocytes treated with the HNF4alpha inhibitor BIM5078 (down-regulated) [Bi 2018]; HNF4alpha induces the expression of SULT2B1b in human liver cells. In the human hepatoma HepG2 cells, transfection with the HNF4alpha expression vector increases the expression of SULT2B1b. In human primary hepatocytes (HPH), treatment of cells with the HNF4alpha activator linoleic acid induces the expression of both SULT2B1b (up-regulated) [Bi 2018]
Localisation in Homo sapiens: cytosol [Hernandez 1992, Barker 1994, Falany 1995, Meloche 2002, Nishiyama 2002, Stanley 2005, Fuda 2007, Ji 2007, Allali-Hassani 2007, Chen 2007, Harris 2007, Fang 2007, Yang 2013, Ekuase 2016, Zhang 2016, Bansal 2016, Zhu 2019, Yip 2018, Rizner 2016b, Feng 2017, Bansal 2019, Vickman 2019, Bi 2018]; cytoplasm [Strott 1996]; cytosol (the proline- and serine-rich carboxyl extension of SULT2B1b is an important site in the nuclear translocation of this SULT isoform, overview) [He 2006]; microsome [He 2006]; nucleus (the proline- and serine-rich carboxyl extension of SULT2B1b is an important site in the nuclear translocation of this SULT isoform, overview) [He 2006]; subcellular localization of isozymes SULT2B1a and SULT2B1b, overview [Ji 2007]; cytosol (isozyme SULT2B1b, T47D or MCF-7 breast cancer cells, in prostate epithelial cells, prostate benign prostatic hyperplasia, prostate adenocarcinoma and LNCaP prostate adenocarcinoma cells isozyme SULT2B1b is expressed only in the cytosol) [Falany 2006]; a unique 3'-extension of SULT2B1b is required for nuclear localization in human BeWo placental choriocarcinoma cells, the nuclear localization is stimulated by forskolin treatment in BeWo cells and serine phosphorylation in the 3'-extension [Falany 2006]; nucleus (isozyme SULT2B1b, T47D or MCF-7 breast cancer cells, SULT2B1b is not tightly bound in the nuclei) [Falany 2006]
Source tissue in Homo sapiens: breast (cancer tissue) [Suzuki 2003]; hepatocyte [Suzuki 2003, Barker 1994, Falany 1995, Narasaka 2000, Bi 2018]; Huh-7 cell (hepatocellular carcinoma cell line) [Suzuki 2003]; liver [Suzuki 2003, Hernandez 1992, Kong 1992, Comer 1993, Barker 1994, Falany 1995, Strott 1996, Kudlacek 1997, Li 1999, Narasaka 2000, Miki 2002, Meinl 2006, Harris 2007, Fang 2007, Rizner 2016a, Bansal 2016, Yip 2018, Rizner 2016b, Bansal 2019, Bi 2018]; placenta [Suzuki 2003, Barker 1994, Strott 1996, Miki 2002, Falany 2006, Rizner 2016a, Rizner 2016b]; adrenal gland [Comer 1993, Barker 1994, Falany 1995, Strott 1996, Miki 2002]; embryo [Barker 1994]; fetus [Barker 1994, Falany 1995, Narasaka 2000, Miki 2002]; kidney (present in proximal and distal tubules, loops of Henle and collecting ducts, but at no time expressed in the vascular glomerulus) [Barker 1994]; epithelium [Falany 1995, Miki 2002]; intestine (fetal intestinal villi) [Falany 1995]; testis (interstitial cells of the testis) [Falany 1995]; kidney [Miki 2002, Meinl 2006]; skin [Miki 2002]; testis [Miki 2002]; uterus [Miki 2002, Rizner 2016a, Rizner 2016b]; adrenal gland (fetal, low activity, isoform SULT1A1) [Stanley 2005]; brain (fetal, high activity in choroid plexus, isoform SULT1A1) [Stanley 2005]; colon (adult, isoform SULT1A1) [Stanley 2005]; colon (adult, isoform SULT1A3) [Stanley 2005]; intestine (fetal, high activity, isoform SULT1A3) [Stanley 2005]; kidney (fetal, low activity, isoform SULT1A1) [Stanley 2005]; liver (adult and fetal, isoform SULT1A1) [Stanley 2005]; atheroma cell [Fuda 2007]; MCF-7 cell [Fuda 2007, Ji 2007, Falany 2006]; no expression in 293T cells [Fuda 2007]; breast [Falany 2006]; bronchus [Falany 2006]; LNCaP cell [Falany 2006, Feng 2017, Vickman 2019]; lung [Falany 2006]; no expression of SULT2B1b in alveolar tissue and in liver cytosol [Falany 2006]; prostate adenocarcinoma cell [Falany 2006]; prostate gland (prostate epithelial cells, prostate benign prostatic hyperplasia, prostate adenocarcinoma and LNCaP prostate adenocarcinoma cells) [Falany 2006]; skin (SULT2B1b, but not SULT2B1a) [Falany 2006]; T-47D cell [Falany 2006]; Hep-G2 cell [Chen 2007, Zhang 2016, Rizner 2016b, Bansal 2019, Bi 2018]; brain [Harris 2007]; neuron [Harris 2007]; TE-671 cell (medulloblastoma-derived cells) [Harris 2007]; hepatocyte (primary culture) [Fang 2007]; prostate [Reich 2007]; sarcoma cell (endometrial stromal, from 29 patients, reduced or no expression of EST) [Reich 2007]
Source tissue in Homo sapiens: uterine endometrium [Reich 2007, Rizner 2016a]; BEL-7402 cell [Yang 2013]; HEP-3B cell [Yang 2013]; hepatocellular carcinoma cell [Yang 2013]; Huh-7 cell [Yang 2013]; SMMC-7721 cell [Yang 2013]; brain (fetal brain) [Rizner 2016a]; colon [Rizner 2016a, Rizner 2016b]; ovary [Rizner 2016a, Rizner 2016b]; prostate gland [Rizner 2016a, Rizner 2016b, Feng 2017, Vickman 2019]; small intestine [Rizner 2016a, Rizner 2016b]; Caco-2 cell [Zhang 2016]; intestine [Yip 2018]; adrenal gland (adult and fetal adrenal) [Rizner 2016b]; brain (fetal) [Rizner 2016b]; liver (adult and and fetal liver) [Rizner 2016b]; the SULT2B1 isoforms SULT2B1a and SULT2B1b are expressed in different tissues. SULT1B1a is expressed in colon, ovary, and fetal brain, and SULT2B1b in liver, colon, small intestine, placenta, ovary, uterus, and prostate [Rizner 2016b]; DU-145 cell [Feng 2017]; LNCaP-C4-2 cell [Feng 2017, Vickman 2019]; androgen responsive cell lines LNCaP, VCaP, RWPE-1, and the castration nonresponsive line C4-2 generally express higher levels of SULT2B1b than AR- cell lines, such as PC-3 and DU-145 cells [Feng 2017]; PC-3 cell [Feng 2017]; prostate gland cancer cell [Feng 2017, Vickman 2019]; RWPE-1 cell [Feng 2017]; VCaP cell [Feng 2017]; hepatoma cell [Bansal 2019]; primary cell [Bi 2018]
Post-translational modification in Homo sapiens: phosphoprotein (recombinant wild-type, full-length SULT2B1b, but not truncated SULT2B1b, is phosphorylated by casein kinase or Cdc2 protein kinase in vitro) [He 2006]
Variants in Homo sapiens: construction of a truncated mutant SULT2B1b lacking the 53 amino acid-proline- and serine-rich carboxyl extension, the mutant enzyme shows decreased Km for dehydroepiandrosterone and a kcat reduced by 91% compared to the wild-type full-length SULT2B1b [He 2006]; D176N (naturally occuring polymorphism in SULT2B1a) [Ji 2007]; L36S (naturally occuring polymorphism in SULT2B1a) [Ji 2007]; construction of truncated SULT2B1a and SULT2B1b variants that lack the SULT2B1 proline-rich tail, genotype-to-phenotype approach to identify and characterize common sequence variation in SULT2B1, determination and analysis of 100 polymorphisms in African-American and Caucasian-American individuals, including four nonsynonymous coding single nucleotide polymorphisms and one 6-base pair deletion, within the shared region of the open reading frame, overview [Ji 2007]; construction of truncated SULT2b1a and SULT2B1b variants by site-directed mutagenesis to introduce a translation termination codon immediately before the final 53 amino acids at the C terminus of the protein. Pharmacogenomics, gene sequence variation and functional genomics, determination of 100 polymorphisms, including four nonsynonymous coding single nucleotide polymorphisms and one 6-base pair deletion, in African-American and Caucasian-American individuals, overview [Ji 2007]; P330L (naturally occuring polymorphism in SULT2B1a) [Ji 2007]; R215H (naturally occuring polymorphism in SULT2B1a) [Ji 2007]; SULT2A1 downreguletion by siRNA, and progressive promoter deletion, expression analysis. An IR2 element of the hSULT2A1 promoter region mediates the methotrexate induction of hSULT2A1 through interacting with androstane receptor and retinoid X receptor alpha [Chen 2007]; M137I (site-directed mutagenesis, substrate binding structure, the Ki for androsterone is increased 28.6fold compared to the wild-type enzyme, overview) [Lu 2008]; M137K (site-directed mutagenesis, inactive mutant) [Lu 2008]; M137K/Y238A (site-directed mutagenesis, inactive mutant) [Lu 2008]; M137V (site-directed mutagenesis, substrate binding structure, the Ki for androsterone is increased 5fold and for dehydroepiandrosterone 9fold compared to the wild-type enzyme, overview) [Lu 2008]; M137V/Y238A (site-directed mutagenesis, the mutant shows no substrate inhibition by dehydroepiandrosterone) [Lu 2008]; M137W (site-directed mutagenesis, substrate binding structure, the Ki for androsterone is increased 11.1fold compared to the wild-type enzyme, overview) [Lu 2008]
Variants in Homo sapiens: M137W/Y238A (site-directed mutagenesis, the mutant shows no substrate inhibition by dehydroepiandrosterone) [Lu 2008]; V260A (site-directed mutagenesis, a monomeric mutant) [Lu 2008]; V260A/Y238A (site-directed mutagenesis, a monomeric mutant, shows increased Ki for dehydroepiandosterone compared to the wild-type enzyme, no inhibition by androsterone) [Lu 2008]; Y238A (site-directed mutagenesis, exhibits no substrate inhibition with ADT as substrate, the Ki value of DHEA increases 7.4fold compared with that of wild-type SULT2A1, no inhibition by androsterone) [Lu 2008]; Y238F (site-directed mutagenesis, the Ki values of DHEA and ADT for Y238F SULT2A1 mutant increase for approximately 2 to 3fold compared with those of the wild type enzyme) [Lu 2008]; Y238W (site-directed mutagenesis, the Ki values of DHEA and ADT for Y238W SULT2A1 mutant increase for approximately 2 to 3fold compared with those of the wild type enzyme) [Lu 2008]; A261T (polymorphism of SULT2A1. The SULT2A1 SNP Ala261Thr has an allele frequency of 13% in African-American populations and is located within the dimerization motif, where it prevents formation of SULT2A1 dimers. But Ala261Thr still has 93% of the wild-type enzyme activity) [Rizner 2016b]; A63P (polymorphism of SULT2A1. The SULT2A1 SNP Ala63Pro has an allele frequency of 5% in African-American populations) [Rizner 2016b]; more than 160 cSNPs are reported for SULT2A1. Functional analysis has revealed that the nonsynonymous SNPs Met57Thr, Glu186Val, Ala63Pro, and Lys227Glu result in decreased SULT2A1 activity when expressed in COS-1 cells [Rizner 2016b]; R18Q (polymorphism of SULT2B1) [Rizner 2016b]; R33Q (polymorphism of SULT2B1) [Rizner 2016b]; construction of SULT2B1b knockdown prostate cells using siRNA or shRNA targeting and LNCaP cells. SULT2B1b knockdown results in a decrease in growth/viability of LNCaP, VCaP, C4-2, and RWPE-1 cells as well as decreased softagar colony formation in LNCaP cells, and it induces cell death in prostate cancer cells. A significant decrease in cell growth/viability is observed using multiple SULT2B1b RNAi sequences in LNCaP cells. SULT2B1b knockdown increases the percentage of sub-G1 nuclei by cell-cycle analysis and significantly increased caspase-3 activity and PARP cleavage in LNCaP, VCaP, and C4-2 cells. LNCaP cells with SULT2B1b knockdown analyzed by flow cytometry show an increased percentage of Annexin V+/propidium iodide (PI)x02cells compared with control cells. Double KD of SULT2B1b/LXRbeta does not affect the siRNA knockdown efficiency compared with SULT2B1b or LXRbeta knockdown alone. LNCaP cells with SULT2B1b overexpression (hSULT2B1b vector) show a significant decrease in liver X receptor (LXR) activity and a trend of decreased transcription of downstream target gene, ATP-binding cassette (ABC)-G1. LXR activity in LNCaP cells has been demonstrated to be due to transcriptional activation of LXRbeta. Phenotype of SULT2B1b knockout cells, overview [Feng 2017]
Variants in Homo sapiens: construction of SULT2B1b knockdown prostate cells using siRNA targeting, single-cell mRNA sequencing (scRNA-seq) is conducted to compare the transcriptomes of SULT2B1b KO cells versus control KD LNCaP cells. NF-kappaB activation is induced by TNF expression within SULT2B1b-deficient LNCaP cells. In C4-2 cells with knocked down SULT2B1b, neither TNF expression nor NF-kappaB activity is significantly increased, but SULT2B1b knockdown does activate phosphorylation of IkappaB [Vickman 2019]
Subunits in Homo sapiens: dimer (2 * 35000, SDS-PAGE) [Falany 1995]; dimer (2 * 34000, SDS-PAGE) [Chang 2001]; SULT2B1b has an extension at the proline- and serine-rich carboxyl end of about 53 amino acids, structure and function, the proline- and serine-rich carboxyl extension of SULT2B1b is an important site in the immunogenicity, nuclear translocation, kinetic activity, and thermostability of this SULT isoform, overview [He 2006]; SULT2B1 isoforms possess a 50 amino acid N-terminal extension that is enriched in serine and proline residues [Falany 2006]; detailed structural analysis and comparison of SULT family enzymes, comparison of substrate binding structures of SULT1B1, overview, chemical library preparation and ligand binding screens [Allali-Hassani 2007]; x * 34000, SDS-PAGE [Rizner 2016a]
Molecular weight in Homo sapiens: 33770 Da (calculated from putative amino acid sequence, estimated from cDNA) [Comer 1993, Falany 1995]; 35000 Da (2 * 35000, SDS-PAGE) [Falany 1995]; 68000 Da (gel filtration) [Falany 1995]; 34000 Da (2 * 34000, SDS-PAGE) [Chang 2001]; 35930 Da (calculated from putative amino acid sequence, estimated from cDNA) [Nishiyama 2002]; 67200 Da (gel filtration) [Sheng 2003]; 34000 Da (x * 34000, SDS-PAGE) [Rizner 2016a]
pH optimum in Homo sapiens: 7.4 (isoform SULT2A1) [Li 1999]; 7-8 [Chang 2001]; 7-9 (recombinant enzyme, expressed in Escherichia coli) [Chang 2001]; 7.5 (assay at) [He 2006, Allali-Hassani 2007]; 7.1-7.5 (assay at) [Fuda 2007]; 5.5 (assay at) [Ji 2007]; 5.5-6.5 (assay at) [Ji 2007]; 7 (assay at) [Harris 2007, Lu 2008]; 7.4 (assay at) [Parker 2018, Bansal 2019]
pH range in Homo sapiens: 5-9 (enzyme activity at pH 5.0 is 6% of the maximum in the optimum range, 50% of activity maximum at pH 6.0, no activity is detected at either pH 4.0 or 10.0) [Chang 2001]
Temperature optimum in Homo sapiens: 40-45 °C [Chang 2001]; 37 °C (assay at) [He 2006, Fuda 2007, Ji 2007, Allali-Hassani 2007, Parker 2018, Bansal 2019]; 25 °C (assay at) [Lu 2008]
Temperature range in Homo sapiens: 25-50 °C (enzyme activity at 25°C and 30°C drops to 35% and 56%, repective to the maximum activity at 45°C, residual activity is determined to be 62% of the maximum at 50°C) [Chang 2001]
Thermal stability in Homo sapiens: 4-43 °C (50% inactivation temperature for COS-expressed enzyme 42°C) [Kudlacek 1997]; 4-43 °C (50% inactivation temperature for SULT1E1 41.0°C, for SULT2A1 45.5°C) [Li 1999]; 45 °C (90% basal activity remains after 15 min) [Chang 2001]; the proline- and serine-rich carboxyl extension of SULT2B1b is an important site in the thermostability of this SULT isoform, overview [He 2006]; 42 °C (30 min, the activity of the recombinant wild-type, full-length SULT2B1b is reduced by 30%, but the activity of the recombinant truncated SULT2B1bmutant is reduced 3.5fold more) [He 2006]
Crystal structure in Homo sapiens: DHEA-ST [Rehse 2002]; human cholesterol sulfotransferase SULT2B1b [Lee 2003]; purified SULT1B1 is crystallized in the presence of 2 mM PAP using the hanging drop method at 20°C by mixing for SULT1B1: 0.002 ml of the protein solution with 0.002 ml of the reservoir solution containing 0.1 M Bis-Tris, pH 6.5, 0.2 M ammonium sulfate and 16%-20% PEG 4000 [Allali-Hassani 2007]; purified recombinant mutants M137I and M137W, hanging drop vapor diffusion method at 18°C, 0.002 ml hanging drops by mixing equal volumes of protein solution and a reservoir solution containing 1.6 M (NH4)2SO4, 100 mM NaCl, and 0.1 M HEPES at pH 7.5, 3-7 days, X-ray diffraction structure determination and analysis at 2.6 and 3.0 A resolution, respectively, modeling [Lu 2008]; homology modeling in complex with 3'-phosphoadenylyl sulfate [Sun 2020]; crystal structure analysis of both SULT2B1a and SULT2B1b in binary complexes with PAP (PDB IDs 1Q1Q, and 1Q1Z, respectively) have been resolved, as have two ternary complexes of SULT1Bb with PAP and pregnenolone (PDB ID 1Q2O), and with PAP and DHEA (PDB ID 1Q22) [Rizner 2016b]; several crystal structures of SULT2A1 binary complexes have been resolved, including complexes with DHEA (PDB ID 1J99) and PAPS (PDB ID 4IFB) [Rizner 2016b]
Cloning in Homo sapiens: cDNA encoding alcohol/hydroxysteroid sulfotransferase h-ST-a cloned from a liver cDNA library [Kong 1992]; cDNA encoding liver DHEA-ST isolated from Uni-Zap XR human liver cDNA library cloned, expressed in green monkey COS-7 cells [Comer 1993]; DHEA-ST cloned and expressed in Salmonella typhimurium, Escherichia coli and COS cells [Falany 1995]; DHEA ST cloned from cDNA and expressed in COS-1 cells [Kudlacek 1997]; DHEA ST and SULT2A1 cloned and expressed in COS-1 cells [Li 1999]; DHEA-ST cloned and expressed in glutathione sulfotransferase fusion form in Escherichia coli [Chang 2001]; SULT2A1 bacterially expressed as His tagged protein in Escherichia coli [Nishiyama 2002]; cloned and expressed in Escherichia coli [Sheng 2003]; expression of His-tagged full-length SULT2B1b and of truncated SULT2B1b lacking proline- and serine-rich carboxyl extension in Escherichia coli strain DH5alpha, expression and serine phosphorylation of SULT2B1b in transfected BeWo cells, overview [He 2006]; expression of SULTs in Escherichia coli strain BL21 DE3, in Salmonella typhimurium strain TA1538, and in chinese hamster V79 cells, and application of aristolochic acid, mutagenicity with expression of different SULT isozymes and allozymes of SULT1A1, detailed overview [Meinl 2006]; expression of GST-tagged SULT2B1 [Fuda 2007]; expression of SULT2B1b eliminates the cytotoxic effect of 7-oxo-cholesterol on 293T cells, which are normally devoid of SULT2B1b [Fuda 2007]; expression of GFP-tagged wild-type allozymes and mutant truncated SULT2B1a and SULT2B1b variants lacking the SULT2B1 proline-rich tail in COS-1 cells [Ji 2007]; isozymes SULT2B1a and SULT2B1b are encoded by a single SULT2B1 gene as a result of alternative transcription initiation and alternative splicing, genotyping of African-American and Caucasian-American individuals, transient expression of GFP-tagged SULT2B1a and SULT2B1b in COS-1 cells, in vitro transcription and translation of truncated SULT2B1a and SULT2B1b variants that lack the SULT2B1 proline-rich tail using rabbit reticulocyte lysate [Ji 2007]; SULT2B1a and SULT2B1b, DNA and amino acid sequence determination and analysis, genetic structure, the two different isozymes are encoded by the gene SULT2B1 utilizing different start sites of transcription resulting in the incorporation of different first exons, SULT2B1a and SULT2B1b are 350 and 365 amino acids in length, respectively, and the last 342 amino acids are identical, expression of His-tagged or GST-tagged SULT2B1b in Escherichia coli, expression of SULT2B1a and SULT2B1b in COS-1 cells [Falany 2006]
Cloning in Homo sapiens: SULT2A1, expression in Caco-2 cells and analysis of the transcriptional regulation mechanism of hSULT2A1 promoter, quantitative enzyme expression analysis. Constitutive androstane receptor and retinoid X receptor alpha are involved in the transcriptional regulation of hSULT2A1, overview [Chen 2007]; SULT2A1, expression in Escherichia coli [Gulcan 2008]; SULT2A1 real time RT-PCR expression analysis in presence of different plasticizers [Harris 2007]; transient expression of SULT2A1 in Hep-G2 cells, expression analysis in presence or absence of rifampicin and/or PXR, regulation, overview [Fang 2007]; expressed in the mouse hepatocarcinoma cell line Hepa1-6 [Yang 2013]; expressed in Escherichia coli BL21(DE3) cells [Ekuase 2014, Ekuase 2016]; recombinant expression of the enzyme in Escherichia coli strain BL21(DE3) [Parker 2018]; gene SULT2A1, localized to chromosome 19 (19q13.3), different transcripts and genetic variants, overview [Rizner 2016b]; gene SULT2B1, localized to chromosome 19 (19g13.3), isozymes SULT2B1a and SULT2B1b, different transcripts and genetic variants, overview. The SULT2B1 isoforms SULT2B1a and SULT2B1b are products of alternative transcriptional initiation and mRNA splicing of the same gene. SULT1B1a and SULT1B1b, which has an additional 23 N-terminal amino-acid residues, have been cloned and expressed in prokaryotic and eukaryotic systems [Rizner 2016b]; gene SULT2B1b, quantitative RT-PCR enzyme expression analysis, recombinant overexpression in LNCaP and DU-145 prostate cells [Feng 2017]; gene SULT2A1, recombinant expression [Bansal 2019]
Purification in Homo sapiens: partially, 5 ST activities in liver preparation [Hernandez 1992]; recombinant His-tagged full-length SULT2B1b and of truncated SULT2B1b lacking proline- and serine-rich carboxyl extension from Escherichia coli strain DH5alpha by nickel affinity chromatography [He 2006]; recombinant GST-tagged SULT2B1 by glutathione affinity chromatography [Fuda 2007]; recombinant SULT2A1 from Escherichia coli by anion exchange chromatography, ultrafiltration, and hydroxyapatite chromatography [Gulcan 2008]; recombinant enzyme from Escherichia coli strain BL21(DE3) [Parker 2018]

References:
[Suzuki 2003] Suzuki, T.; Nakata, T.; Miki, Y.; Kaneko, C.; Moriya, T.; Ishida, T.; Akinaga, S.; Hirakawa, H.; Kimura, M.; Sasano, H. Estrogen sulfotransferase and steroid sulfatase in human breast carcinoma (2003), Cancer Res., 63, 2762-2770.
[Hernandez 1992] Hernandez, J.S.; Watson, R.W.G.; Wood, T.C.; Weinshilboum, R.M. Sulfation of estrone and 17beta-estradiol in human liver. Catalysis by thermostable phenol sulfotransferase and by dehydroepiandrosterone sulfotransferase (1992), Drug Metab. Dispos., 20, 413-422.
[Kong 1992] Kong, A.N.T.; Yang, L.; Ma, M.; Tao, D.; Bjornsson, T.D. Molecular cloning of the alcohol/hydroxysteroid form (hSTa) of sulfotransferase from human liver (1992), Biochem. Biophys. Res. Commun., 187, 448-454.
[Comer 1993] Comer, K.A.; Falany, J.L.; Falany, C.N. Cloning and expression of human liver dehydroepiandrosterone sulphotransferase (1993), Biochem. J., 289, 233-240.
[Barker 1994] Barker, E.V.; Hume, R.; Hallas, A.; Coughtrie, W.H. Dehydroepiandrosterone sulfotransferase in the developing human fetus: quantitative biochemical and immunological characterization of the hepatic, renal, and adrenal enzymes (1994), Endocrinology, 134, 982-989.
[Falany 1995] Falany, C.N.; Comer, K.A.; Dooley, T.P.; Glatt, H. Human dehydroepiandrosterone sulfotransferase. Purification, molecular cloning, and characterization (1995), Ann. N. Y. Acad. Sci., 774, 59-72.
[Strott 1996] Strott, C.A. Steroid sulfotransferases (1996), Endocr. Rev., 17, 670-697.
[Kudlacek 1997] Kudlacek, P.E.; Clemens, D.L.; Halgard, C.M.; Anderson, R.J. Characterization of recombinant human liver dehydroepiandrosterone sulfotransferase with minoxidil as the substrate (1997), Biochem. Pharmacol., 53, 215-221.
[Li 1999] Li, X.; Anderson, R.J. Sulfation of iodothyronines by recombinant human liver steroid sulfotransferases (1999), Biochem. Biophys. Res. Commun., 263, 632-639.
[Narasaka 2000] Narasaka, T.; Moriya, T.; Endoh, M.; Suzuki, T.; Shizawa, S.; Mizokami, Y.; Matsuoka, T.; Sasano, H. 17Beta-hydroxysteroid dehydrogenase type 2 and dehydroepiandrosterone sulfotransferase in the human liver (2000), Endocr. J., 47, 697-705.
[Chang 2001] Chang, H.J.; Zhou, M.; Lin, S.X. Human dehydroepiandrosterone sulfotransferase: purification and characterization of a recombinant protein (2001), J. Steroid Biochem. Mol. Biol., 77, 159-165.
[Meloche 2002] Meloche, C.A.; Sharma, V.; Swedmark, S.; Andersson, P.; Falany, C.N. Sulfation of budesonide by human cytosolic sulfotransferase, dehydroepiandrosterone-sulfotransferase (DHEA-ST) (2002), Drug Metab. Dispos., 30, 582-585.
[Miki 2002] Miki, Y.; Nakata, T.; Suzuki, T.; Darnel, A.D.; Moriya, T.; Kaneko, C.; Hidaka, K.; Shiotsu, Y.; Kusaka, H.; Sasano, H. Systemic distribution of steroid sulfatase and estrogen sulfotransferase in human adult and fetal tissues (2002), J. Clin. Endocrinol. Metab., 87, 5760-5768.
[Nishiyama 2002] Nishiyama, T.; Ogura, K.; Nakano, H.; Kaku, T.; Takahashi, E.; Ohkubo, Y.; Sekine, K.; Hiratsuka, A.; Kadota, S.; Watabe, T. Sulfation of environmental estrogens by cytosolic human sulfotransferases (2002), Drug Metab. Pharmacokinet., 17, 221-228.
[Rehse 2002] Rehse, P.H.; Zhou, M.; Lin, S.X. Crystal structure of human dehydroepiandrosterone sulphotransferase in complex with substrate (2002), Biochem. J., 364, 165-171.
[Lee 2003] Lee, K.A.; Fuda, H.; Lee, Y.C.; Negishi, M.; Strott, C.A.; Pedersen, L.C. Crystal structure of human cholesterol sulfotransferase (SULT2B1b) in the presence of pregnenolone and 3'-phosphoadenosine 5'-phosphate. Rationale for specificity differences between prototypical SULT2A1 and the SULT2BG1 isoforms (2003), J. Biol. Chem., 278, 44593-44599.
[Sheng 2003] Sheng, J.J.; Duffel, M.W. Enantioselectivity of human hydroxysteroid sulfotransferase ST2A3 with naphthyl-1-ethanols (2003), Drug Metab. Dispos., 31, 697-700.
[Stanley 2005] Stanley, E.L.; Hume, R.; Coughtrie, M.W.H. Expression profiling of human fetal cytosolic sulfotransferases involved in steroid and thyroid hormone metabolism and in detoxification (2005), Mol. Cell. Endocrinol., 240, 32-42.
[He 2006] He, D.; Falany, C.N. Characterization of proline-serine-rich carboxyl terminus in human sulfotransferase 2B1b: immunogenicity, subcellular localization, kinetic properties, and phosphorylation (2006), Drug Metab. Dispos., 34, 1749-1755.
[Meinl 2006] Meinl, W.; Pabel, U.; Osterloh-Quiroz, M.; Hengstler, J.G.; Glatt, H. Human sulphotransferases are involved in the activation of aristolochic acids and are expressed in renal target tissue (2006), Int. J. Cancer, 118, 1090-1097.
[Fuda 2007] Fuda, H.; Javitt, N.B.; Mitamura, K.; Ikegawa, S.; Strott, C.A. Oxysterols are substrates for cholesterol sulfotransferase (2007), J. Lipid Res., 48, 1343-1352.
[Ji 2007] Ji, Y.; Moon, I.; Zlatkovic, J.; Salavaggione, O.E.; Thomae, B.A.; Eckloff, B.W.; Wieben, E.D.; Schaid, D.J.; Weinshilboum, R.M. Human hydroxysteroid sulfotransferase SULT2B1 pharmacogenomics: gene sequence variation and functional genomics (2007), J. Pharmacol. Exp. Ther., 322, 529-540.
[Falany 2006] Falany, C.N.; He, D.; Dumas, N.; Frost, A.R.; Falany, J.L. Human cytosolic sulfotransferase 2B1: isoform expression, tissue specificity and subcellular localization (2006), J. Steroid Biochem. Mol. Biol., 102, 214-221.
[Allali-Hassani 2007] Allali-Hassani, A.; Pan, P.W.; Dombrovski, L.; Najmanovich, R.; Tempel, W.; Dong, A.; Loppnau, P.; Martin, F.; Thonton, J.; Edwards, A.M.; Bochkarev, A.; Plotnikov, A.N.; Vedadi, M.; Arrowsmith, C.H. Structural and chemical profiling of the human cytosolic sulfotransferases (2007), PLoS Biol., 5, 1063-1078.
[Chen 2007] Chen, X.; Zhang, J.; Baker, S.M.; Chen, G. Human constitutive androstane receptor mediated methotrexate induction of human dehydroepiandrosterone sulfotransferase (hSULT2A1) (2007), Toxicology, 231, 224-233.
[Gulcan 2008] Gulcan, H.O.; Liu, Y.; Duffel, M.W. Pentachlorophenol and other chlorinated phenols are substrates for human hydroxysteroid sulfotransferase hSULT2A1 (2008), Chem. Res. Toxicol., 21, 1503-1508.
[Harris 2007] Harris, R.; Turan, N.; Kirk, C.; Ramsden, D.; Waring, R. Effects of endocrine disruptors on dehydroepiandrosterone sulfotransferase and enzymes involved in PAPS synthesis: genomic and nongenomic pathways (2007), Environ. Health Perspect., 115 Suppl 1, 51-54.
[Fang 2007] Fang, H.L.; Strom, S.C.; Ellis, E.; Duanmu, Z.; Fu, J.; Duniec-Dmuchowski, Z.; Falany, C.N.; Falany, J.L.; Kocarek, T.A.; Runge-Morris, M. Positive and negative regulation of human hepatic hydroxysteroid sulfotransferase (SULT2A1) gene transcription by rifampicin: roles of hepatocyte nuclear factor 4alpha and pregnane X receptor (2007), J. Pharmacol. Exp. Ther., 323, 586-598.
[Lu 2008] Lu, L.Y.; Hsieh, Y.C.; Liu, M.Y.; Lin, Y.H.; Chen, C.J.; Yang, Y.S. Identification and characterization of two amino acids critical for the substrate inhibition of human dehydroepiandrosterone sulfotransferase (SULT2A1) (2008), Mol. Pharmacol., 73, 660-668.
[Reich 2007] Reich, O.; Singer, C.; Hudelist, G.; Regauer, S. Estrogen sulfotransferase expression in endometrial stromal sarcomas: an immunohistochemical study (2007), Pathol. Res. Pract., 203, 85-87.
[Yang 2013] Yang, X.; Xu, Y.; Guo, F.; Ning, Y.; Zhi, X.; Yin, L.; Li, X. Hydroxysteroid sulfotransferase SULT2B1b promotes hepatocellular carcinoma cells proliferation in vitro and in vivo (2013), PLoS ONE, 8, e60853.
[Ekuase 2014] Ekuase, E.J.; Lehmler, H.J.; Robertson, L.W.; Duffel, M.W. Binding interactions of hydroxylated polychlorinated biphenyls (OHPCBs) with human hydroxysteroid sulfotransferase hSULT2A1 (2014), Chem. Biol. Interact., 212, 56-64.
[Ekuase 2016] Ekuase, E.J.; van t Erve, T.J.; Rahaman, A.; Robertson, L.W.; Duffel, M.W.; Luthe, G. Mechanistic insights into the specificity of human cytosolic sulfotransferase 2A1 (hSULT2A1) for hydroxylated polychlorinated biphenyls through the use of fluoro-tagged probes (2016), Environ. Sci. Pollut. Res. Int., 23, 2119-2127.
[Rizner 2016a] Rizner, T.L. The important roles of steroid sulfatase and sulfotransferases in gynecological diseases (2016), Front. Pharmacol., 7, 30.
[Zhang 2016] Zhang, L.; Kurogi, K.; Liu, M.; Schnapp, A.; Williams, F.; Sakakibara, Y.; Suiko, M.; Liu, M. Sulfation of benzyl alcohol by the human cytosolic sulfotransferases (SULTs): A systematic analysis (2016), J. Appl. Toxicol., 36, 1090-1094.
[Bansal 2016] Bansal, S.; Lau, A.J. Human liver cytosolic sulfotransferase 2A1-dependent dehydroepiandrosterone sulfation assay by ultra-high performance liquid chromatography-tandem mass spectrometry (2016), J. Pharm. Biomed. Anal., 120, 261-269.
[Zhu 2019] Zhu, J.; Qi, R.; Liu, Y.; Zhao, L.; Han, W. Mechanistic insights into the effect of ligands on structural stability and selectivity of sulfotransferase 2A1 (SULT2A1) (2019), ACS Omega, 4, 22021-22034 .
[Sun 2020] Sun, Y.; Machalz, D.; Wolber, G.; Parr, M.; Bureik, M. Functional expression of all human sulfotransferases in fission yeast, assay development, and structural models for isoforms SULT4A1 and SULT6B1 (2020), Biomolecules, 10, 1-17 .
[Yip 2018] Yip, C.K.Y.; Bansal, S.; Wong, S.Y.; Lau, A.J. Identification of galeterone and abiraterone as inhibitors of dehydroepiandrosterone sulfonation catalyzed by human hepatic cytosol, SULT2A1, SULT2B1b, and SULT1E1 (2018), Drug Metab. Dispos., 46, 470-482 .
[Parker 2018] Parker, V.S.; Squirewell, E.J.; Lehmler, H.J.; Robertson, L.W.; Duffel, M.W. Hydroxylated and sulfated metabolites of commonly occurring airborne polychlorinated biphenyls inhibit human steroid sulfotransferases SULT1E1 and SULT2A1 (2018), Environ. Toxicol. Pharmacol., 58, 196-201 .
[Rizner 2016b] Rizner, T.L. The important roles of steroid sulfatase and sulfotransferases in gynecological diseases (2016), Front. Pharmacol., 7, 30 .
[Feng 2017] Feng, L.; Yuen, Y.L.; Xu, J.; Liu, X.; Chan, M.Y.; Wang, K.; Fong, W.P.; Cheung, W.T.; Lee, S.S. Identification and characterization of a novel PPARalpha-regulated and 7alpha-hydroxyl bile acid-preferring cytosolic sulfotransferase mL-STL (Sult2a8) (2017), J. Lipid Res., 58, 1114-1131 .
[Bansal 2019] Bansal, S.; Lau, A.J. Inhibition of human sulfotransferase 2A1-catalyzed sulfonation of lithocholic acid, glycolithocholic acid, and taurolithocholic acid by selective estrogen receptor modulators and various analogs and metabolites (2019), J. Pharmacol. Exp. Ther., 369, 389-405 .
[Vickman 2019] Vickman, R.E.; Yang, J.; Lanman, N.A.; Cresswell, G.M.; Zheng, F.; Zhang, C.; Doerge, R.W.; Crist, S.A.; Mesecar, A.D.; Hu, C.D.; Ratliff, T.L. Cholesterol sulfotransferase SULT2B1b modulates sensitivity to death receptor ligand TNFalpha in castration-resistant prostate cancer (2019), Mol. Cancer Res., 17, 1253-1263 .
[Bi 2018] Bi, Y.; Shi, X.; Zhu, J.; Guan, X.; Garbacz, W.G.; Huang, Y.; Gao, L.; Yan, J.; Xu, M.; Ren, S.; Ren, S.; Liu, Y.; Ma, X.; Li, S.; Xie, W. Regulation of cholesterol sulfotransferase SULT2B1b by hepatocyte nuclear factor 4alpha constitutes a negative feedback control of hepatic gluconeogenesis (2018), Mol. Cell. Biol., 38, e00654-17 .